Complex: Repairosome complex, XPA-specific
Species: Homo sapiens
Database: CORUM
Description: The repairosome complex is pre-assembled in the absence of damaged DNA.
Synonyms: Nucleotide-excision repair complex, XPA-specific; NER complex
Functions: nucleotide-excision repair; DNA damage response
Cell line: HeLa cells
Purification: affinity chromatography technology
Reference: PMID 9092621

Subunits (10):
- ERCC1 (ERCC excision repair 1, endonuclease non-catalytic subunit): DNA excision repair protein ERCC-1
- ERCC2 (ERCC excision repair 2, TFIIH core complex helicase subunit): General transcription and DNA repair factor IIH helicase subunit XPD
- ERCC3 (ERCC excision repair 3, TFIIH core complex helicase subunit): General transcription and DNA repair factor IIH helicase/translocase subunit XPB
- ERCC5 (ERCC excision repair 5, endonuclease): DNA excision repair protein ERCC-5
- GTF2H1 (general transcription factor IIH subunit 1): General transcription factor IIH subunit 1
- LIG1 (DNA ligase 1): DNA ligase 1
- PCNA (proliferating cell nuclear antigen): Proliferating cell nuclear antigen
- RFC1 (replication factor C subunit 1): Replication factor C subunit 1
- RPA2 (replication protein A2): Replication protein A 32 kDa subunit
- XPA (XPA, DNA damage recognition and repair factor): DNA repair protein complementing XP-A cells
